Caption: Reaction fluxes for (A) scenario 1 (Functional GLOI), and (B) scenario 2 (Non-functional GLOI). The depicted scenarios are illustrating the flow of flux for the objective function (OF). The simulation was performed for the production of pyruvate (from glycolysis and glyoxalase pathway) and role of MGO in producing AGEs (MGO-Arg and MGO-Lys) and MGO•− free radical. Solid thick black arrows represent the direction of main flux flow through the model. Gray arrows are an indication of undetermined (zero) flux through the respective reaction. Dotted arrows represent the transport of the metabolites.
Paper: Integrative Computational Framework for Understanding Metabolic Modulation in Leishmania. Nutan Chauhan, et al. Front Bioeng Biotechnol. 2019;7:336. PMC6877600, Figure 9
Pathway figure: GLOI-dependent reaction fluxes
